Signaling pathway analysis of KEGG and PANTHER pathways shows that the miR‐34a/BCL‐2 axis is mostly involved in apoptotic pathways
miR‐34a/BCL‐2 signaling axis contributes to apoptosis in MPP+‐induced SH‐SY5Y cells. Zahra Shanesazzade, et al. Mol Genet Genomic Med. 2018 Nov;6(6):975-981. PMC6305653, F2

Possible Homo sapiens genes, matched automatically to the figure's text: CASP6, FAS, FADD, CASP3, TRADD, CASP8, TRAF2, BID, ENDOG, MYD88, CASP9, BAD, IL3, ATM, CA1, CASP12, BAX
Possible Mus musculus genes, matched automatically to the figure's text: Casp6, tor, Fas, Fadd, Casp3, Tradd, Casp8, Traf2, Bid, Endog, Myd88, Casp9, tp, Bad, Il3, Atm, Casp12, Casp7, Bax
